Airway epithelial injury leads to Increase, Inflammation
Key event relationship 1838, AOP-Wiki
Upstream event: Airway epithelial injury
Downstream event: Increase, Inflammation

Part of:
- α-diketone-induced bronchiolitis obliterans (AOP 280)

Description:
Damage of the airway epithelium leads to inflammatory reactions.

Biological plausibility:
Inflammation is a biological response to harmful stimuli, including cell damage. Therefore, damage to airway epithelium will initiate inflammatory reactions.

Empirical evidence:
Moderately damaged epithelium can regenerate itself after exposure cessation and the inflammatory reaction, initiated by the release of various inflammatory cytokines (Anderson et al. 2010), will be of limited duration. However, severely damaged epithelium is unable to recover, probably due to the depletion of progenitor cells required to regenerate the epithelium (McGraw et al. 2017). This leads to sustained inflammation. The inability of epithelium regeneration and the resulting chronic inflammation might explain the threshold for the manifestation of negative health effects typically observed after α-diketone inhalation.

Uncertainties and inconsistencies:
It is clear that inflammatory reactions occur after exposure to α-diketones. The exact role of inflammation in the ultimate development of bronchiolitis obliterans remains unclear.

References:
Anderson, S.E., Jackson, L.G., Franko, J., Wells, J.R., 2010. Evaluation of dicarbonyls generated in a simulated indoor air environment using an in vitro exposure system. Toxicol. Sci. 115, 453–461.
McGraw, M. D., Rioux, J. S., Garlick, R. B., Rancourt, R. C., White, C. W., & Veress, L. A. (2017). Impaired proliferation and differentiation of the conducting airway epithelium associated with bronchiolitis obliterans after sulfur mustard inhalation injury in rats. Toxicological Sciences, 157(2), 399–409. https://doi.org/10.1093/toxsci/kfx057